Possible Homo sapiens genes, matched automatically to the figure's text: HAS2, COCH, SIRT1, HAS2-AS1

Caption: Working model for protective effects of SIRT1 via HAS2–AS1 and NF-κB. Stimulation of AoSMCs with TNFα can activate the p65 subunit of NF-κB through acetylation with its consequent translocation into the nucleus and the activation of target genes involved in the inflammatory response. In the nucleus, p65 is able to activate HAS2–AS1 promoter, which induces HAS2 expression and subsequent synthesis of a monocyte adhesive extracellular HA matrix on AoSMCs. The activation of SIRT1 by SRT1720 and RESV initiates the inhibition pathway (red) by retaining p65 in the cytoplasm, probably by promoting deacetylation of p65, which prevents p65 nuclear translocation that prevents activation of an HAS2–AS1 promoter. This would inhibit HAS2 mRNA and protein expression, thereby preventing formation of the monocyte adhesive HA matrix, immune cells recruitment, and AoSMC migration, thus protecting AoSMCs from TNFα-induced inflammation.
Paper: Sirtuin 1 reduces hyaluronan synthase 2 expression by inhibiting nuclear translocation of NF-κB and expression of the long-noncoding RNA HAS2–AS1. Ilaria Caon, et al. J Biol Chem. 2020 Mar 13;295(11):3485-3496. PMC7076221, F8
Pathway figure: Working model for protective effects of SIRT1 via HAS2–AS1 and NFKB
